Regulator: AGPAT3
Type: protein
Organism: Homo sapiens
Identifier: Q9NRZ7
Protein name: 1-acyl-sn-glycerol-3-phosphate acyltransferase gamma

Targets:
AGPAT3 up-regulates phosphatidic acid (small molecule) by chemical modification. PMID 12401205
AGPAT3 down-regulates the quantity of 1-acyl-sn-glycerol 3-phosphate(2-) (small molecule) by chemical modification. PMID 21173190